iminoarginine + H2O = 5-guanidino-2-oxopentanoate + NH4(+)
Rhea reaction RHEA:43584

Left side:
- iminoarginine [iminoarginine(1+)]: CHEBI:83439; formula C6H13N4O2, charge 1; SMILES NC(=[NH2+])NCCCC(=[NH2+])C(=O)[O-]
- H2O [water]: CHEBI:15377; formula H2O, charge 0; SMILES O
Right side:
- 5-guanidino-2-oxopentanoate [5-guanidino-2-oxopentanoic acid zwitterion]: CHEBI:58489; formula C6H11N3O3, charge 0; SMILES NC(=[NH2+])NCCCC(=O)C(=O)[O-]
- NH4(+) [ammonium]: CHEBI:28938; formula H4N, charge 1; SMILES [NH4+]
Reaction SMILES (left to right): NC(=[NH2+])NCCCC(=[NH2+])C(=O)[O-].[H]O[H]>>NC(=[NH2+])NCCCC(=O)C(=O)[O-].[H][N+]([H])([H])[H]
Status: approved, chemically balanced.
Cross-references: MetaCyc RXN-15850; KEGG R11017
Comment: This reaction can occur spontaneously. RHEA:43584 part of RHEA:43572

Literature: PMID:19139398, PMID:20932054, PMID:20809650, PMID:3141581
